C1b-C1y:*-C1y:C1y+O2b-C1y+O2b; C1y-C1y:O2x+*-*+C1y:C1y+O1a-C1y+O1a; O2x-O1a:C1y-*:C1y-C1y
KEGG reaction class RC01804 (atom-type changes at the reaction centre, the different atoms and the matched atoms)

[Substrate-product pairs]
  D-Glucose 6-phosphate / 1D-myo-Inositol 3-phosphate

[Reactions]
  D-Glucose 6-phosphate <=> 1D-myo-Inositol 3-phosphate (R07324)

[Pathways]
  Streptomycin biosynthesis (rn00521)
  Inositol phosphate metabolism (rn00562)
  Metabolic pathways (rn01100)
  Biosynthesis of secondary metabolites (rn01110)

[Orthologs]
  myo-inositol-1-phosphate synthase [EC:5.5.1.4] (K01858)
